Regulon: fnr regulon
Species: Escherichia coli K-12 MG1655
Database: CoryneRegNet 7
Regulator gene: b1334, DNA-binding transcriptional dual regulator FNR

Activated targets (172):
Operon starting at b1886
  - tar (b1886), methyl-accepting chemotaxis protein Tar: experimental (RegulonDB)
  - cheR (b1884), chemotaxis protein methyltransferase: experimental (RegulonDB)
  - cheY (b1882), chemotaxis protein CheY: experimental (RegulonDB)
  - tap (b1885), methyl-accepting chemotaxis protein Tap: experimental (RegulonDB)
  - cheB (b1883), protein-glutamate methylesterase/protein glutamine deamidase: experimental (RegulonDB)
  - cheZ (b1881), chemotaxis protein CheZ: experimental (RegulonDB)
Operon starting at b0937
  - ssuC (b0934), aliphatic sulfonate ABC transporter membrane subunit: experimental (RegulonDB)
  - ssuE (b0937), NADPH-dependent FMN reductase: experimental (RegulonDB)
  - ssuD (b0935), FMNH2-dependent alkanesulfonate monooxygenase: experimental (RegulonDB)
  - ssuB (b0933), aliphatic sulfonate ABC transporter ATP binding subunit: experimental (RegulonDB)
  - ssuA (b0936), aliphatic sulfonate ABC transporter periplasmic binding protein: experimental (RegulonDB)
Operon starting at b3127
  - garP (b3127), galactarate/D-glucarate transporter GarP: experimental (RegulonDB)
  - garL (b3126), alpha-dehydro-beta-deoxy-D-glucarate aldolase: experimental (RegulonDB)
  - garK (b3124), glycerate 2-kinase 1: experimental (RegulonDB)
  - garR (b3125), tartronate semialdehyde reductase: experimental (RegulonDB)
Operon starting at b0040
  - caiT (b0040), L-carnitine:gamma-butyrobetaine antiporter: site TTAATTTTGATTAA and GTGATTGGTATCAC, experimental (RegulonDB)
  - caiB (b0038), gamma-butyrobetainyl-CoA:carnitine CoA transferase: experimental (RegulonDB)
  - caiC (b0037), carnitine--CoA ligase: experimental (RegulonDB)
  - caiE (b0035), putative transferase CaiE: experimental (RegulonDB)
  - caiD (b0036), crotonobetainyl-CoA hydratase: experimental (RegulonDB)
  - caiA (b0039), crotonobetainyl-CoA reductase: experimental (RegulonDB)
Operon starting at b0041
  - fixC (b0043), putative oxidoreductase FixC: experimental (RegulonDB)
  - fixB (b0042), putative electron transfer flavoprotein FixB: experimental (RegulonDB)
  - fixX (b0044), putative ferredoxin FixX: experimental (RegulonDB)
  - fixA (b0041), putative electron transfer flavoprotein FixA: site TTAATCAAAATTAA, experimental (RegulonDB)
- aer (b3072), aerotaxis receptor: site TTGATTTAGATCGC, experimental (RegulonDB)
Operon starting at b3118
  - tdcB (b3117), catabolic threonine dehydratase: experimental (RegulonDB)
  - tdcC (b3116), threonine/serine:H(+) symporter TdcC: experimental (RegulonDB)
  - tdcD (b3115), propionate kinase: experimental (RegulonDB)
  - tdcF (b3113), putative enamine/imine deaminase: experimental (RegulonDB)
  - tdcG (b4471), L-serine deaminase III: experimental (RegulonDB)
  - tdcE (b3114), 2-oxobutanoate formate-lyase/pyruvate formate-lyase 4: experimental (RegulonDB)
  - tdcA (b3118), DNA-binding transcriptional activator TdcA: site CTTTAAATATCAAC and CTGATTTTTGTCAA, experimental (RegulonDB)
Operon starting at b3365
  - nirD (b3366), nitrite reductase (NADH) small subunit: experimental (RegulonDB)
  - cysG (b3368), siroheme synthase: experimental (RegulonDB)
  - nirB (b3365), nitrite reductase (NADH) large subunit: site TTGATTTACATCAA, experimental (RegulonDB)
  - nirC (b3367), nitrite transporter NirC: experimental (RegulonDB)
Operon starting at b3408
  - feoB (b3409), Fe(2(+)) transporter FeoB: experimental (RegulonDB)
  - feoA (b3408), Fe(2(+)) transport protein A: site AACCTTGAGCCACATCAACATT, experimental (RegulonDB)
  - feoC (b3410), Fe(2(+)) transport protein FeoC: experimental (RegulonDB)
Operon starting at b3417
  - malP (b3417), maltodextrin phosphorylase: site AGGATTAGCATCAA, experimental (RegulonDB)
  - malQ (b3416), 4-alpha-glucanotransferase: experimental (RegulonDB)
Operon starting at b3476
  - nikA (b3476), Ni(2(+)) ABC transporter periplasmic binding protein: site TTGATCCAGAACAG, experimental (RegulonDB)
  - nikC (b3478), Ni(2(+)) ABC transporter membrane subunit NikC: experimental (RegulonDB)
  - nikE (b3480), Ni(2(+)) ABC transporter ATP binding subunit NikE: experimental (RegulonDB)
  - nikB (b3477), Ni(2(+)) ABC transporter membrane subunit NikB: experimental (RegulonDB)
  - nikD (b3479), Ni(2(+)) ABC transporter ATP binding subunit NikD: experimental (RegulonDB)
  - nikR (b3481), DNA-binding transcriptional repressor NikR: experimental (RegulonDB)
- ccp (b3518), cytochrome c peroxidase: site TTGATAGGAATCAA, experimental (RegulonDB)
Operon starting at b3728
  - pstS (b3728), phosphate ABC transporter periplasmic binding protein: experimental (RegulonDB)
  - pstA (b3726), phosphate ABC transporter membrane subunit PstA: experimental (RegulonDB)
  - phoU (b3724), negative regulator of the pho regulon: experimental (RegulonDB)
  - pstB (b3725), phosphate ABC transporter ATP binding subunit: experimental (RegulonDB)
  - pstC (b3727), phosphate ABC transporter membrane subunit PstC: experimental (RegulonDB)
- pitA (b3493), metal phosphate:H(+) symporter PitA: experimental (RegulonDB)
Operon starting at b4125
  - dcuS (b4125), sensor histidine kinase DcuS: experimental (RegulonDB)
  - dcuR (b4124), DNA-binding transcriptional activator DcuR: experimental (RegulonDB)
Operon starting at b2866
  - xdhA (b2866), putative xanthine dehydrogenase molybdenum-binding subunit XdhA: experimental (RegulonDB)
  - xdhB (b2867), putative xanthine dehydrogenase FAD-binding subunit XdhB: experimental (RegulonDB)
  - xdhC (b2868), putative xanthine dehydrogenase: experimental (RegulonDB)
- fdhF (b4079), formate dehydrogenase H: experimental (RegulonDB)
Operon starting at b2905
  - gcvT (b2905), aminomethyltransferase: experimental (RegulonDB)
  - gcvH (b2904), glycine cleavage system H protein: experimental (RegulonDB)
  - gcvP (b2903), glycine decarboxylase: experimental (RegulonDB)
Operon starting at b3265
  - acrE (b3265), multidrug efflux pump membrane fusion lipoprotein AcrE: experimental (RegulonDB)
  - acrF (b3266), multidrug efflux pump RND permease AcrF: experimental (RegulonDB)
Operon starting at b3321
  - rpsJ (b3321), 30S ribosomal subunit protein S10: experimental (RegulonDB)
  - rplD (b3319), 50S ribosomal subunit protein L4: experimental (RegulonDB)
  - rplW (b3318), 50S ribosomal subunit protein L23: experimental (RegulonDB)
  - rplB (b3317), 50S ribosomal subunit protein L2: experimental (RegulonDB)
  - rplV (b3315), 50S ribosomal subunit protein L22: experimental (RegulonDB)
  - rpsC (b3314), 30S ribosomal subunit protein S3: experimental (RegulonDB)
  - rplP (b3313), 50S ribosomal subunit protein L16: experimental (RegulonDB)
  - rpsQ (b3311), 30S ribosomal subunit protein S17: experimental (RegulonDB)
  - rpmC (b3312), 50S ribosomal subunit protein L29: experimental (RegulonDB)
  - rpsS (b3316), 30S ribosomal subunit protein S19: experimental (RegulonDB)
  - rplC (b3320), 50S ribosomal subunit protein L3: experimental (RegulonDB)
Operon starting at b0585
  - fes (b0585), ferric enterobactin esterase: site CATGGTCGTCATCA, experimental (RegulonDB)
  - ybdZ (b4511), enterobactin biosynthesis protein YbdZ: experimental (RegulonDB)
  - entF (b0586), apo-serine activating enzyme: experimental (RegulonDB)
  - fepE (b0587), polysaccharide co-polymerase family protein FepE: experimental (RegulonDB)
- ybdN (b0602), putative PAPS reductase/DUF3440 domain-containing protein YbdN: site TAGTTATATATCAA and TTGAATATCATCAA, experimental (RegulonDB)
- dcuC (b0621), anaerobic C4-dicarboxylate transporter DcuC: site TACATAGATAACAA and TTGGCAATTATCAC and TTTGTTAATTGCAA, experimental (RegulonDB)
Operon starting at b0781
  - moaA (b0781), GTP 3',8'-cyclase: site ATGATGTATATCAA, experimental (RegulonDB)
  - moaC (b0783), cyclic pyranopterin monophosphate synthase: experimental (RegulonDB)
  - moaE (b0785), molybdopterin synthase catalytic subunit: experimental (RegulonDB)
  - moaD (b0784), molybdopterin synthase sulfur carrier subunit: experimental (RegulonDB)
  - moaB (b0782), protein MoaB: experimental (RegulonDB)
Operon starting at b0887
  - cydD (b0887), heme ABC transporter subunit CydD: site GCGTTCCGCATCAA, experimental (RegulonDB)
  - cydC (b0886), heme ABC transporter subunit CydC: experimental (RegulonDB)
Operon starting at b0894
  - dmsA (b0894), dimethyl sulfoxide reductase subunit A: site TTGATACCGAACAA, experimental (RegulonDB)
  - dmsB (b0895), dimethyl sulfoxide reductase subunit B: experimental (RegulonDB)
  - dmsC (b0896), dimethyl sulfoxide reductase subunit C: experimental (RegulonDB)
Operon starting at b0904
  - focA (b0904), formate channel FocA: site TTGATATAGATCAT and TTGATTTTATTTTG, experimental (RegulonDB)
  - pflB (b0903), pyruvate formate-lyase: experimental (RegulonDB)
- iraM (b1160), anti-adaptor protein IraM: site TGGATGTTAAACAA, experimental (RegulonDB)
- hlyE (b1182), hemolysin E: site ATGATAAATATCAA, experimental (RegulonDB)
- narK (b1223), nitrate:nitrite antiporter NarK: site ATGATAAATATCAA and TTGATTTACATCAA, experimental (RegulonDB)
Operon starting at b1224
  - narG (b1224), nitrate reductase A subunit alpha: site TTGATCGTTATCAA, experimental (RegulonDB)
  - narH (b1225), nitrate reductase A subunit beta: experimental (RegulonDB)
  - narJ (b1226), nitrate reductase 1 molybdenum cofactor assembly chaperone: experimental (RegulonDB)
  - narI (b1227), nitrate reductase A subunit gamma: experimental (RegulonDB)
- adhE (b1241), fused acetaldehyde-CoA dehydrogenase and Fe-dependent alcohol dehydrogenasealdehyde/alcohol dehydrogenase AdhE: site GTGATCCAAATCAA, experimental (RegulonDB)
Operon starting at b1474
  - fdnG (b1474), formate dehydrogenase N subunit alpha: site TTGAGGTAGGTCAA, experimental (RegulonDB); site TTGATTTCGCGCAA, experimental (RegulonDB)
  - fdnI (b1476), formate dehydrogenase N subunit gamma: experimental (RegulonDB)
  - fdnH (b1475), formate dehydrogenase N subunit beta: experimental (RegulonDB)
- ydeJ (b1537), PF02464 family protein YdeJ: site TTGTGAGAAATCAA, experimental (RegulonDB)
Operon starting at b1587
  - ynfE (b1587), putative selenate reductase YnfE: site TTGATATGGATTAA, experimental (RegulonDB)
  - ynfF (b1588), putative selenate reductase YnfF: experimental (RegulonDB)
  - ynfH (b1590), putative menaquinol dehydrogenase: experimental (RegulonDB)
  - dmsD (b1591), redox enzyme maturation protein DmsD: experimental (RegulonDB)
  - ynfG (b1589), putative oxidoreductase YnfG: experimental (RegulonDB)
Operon starting at b1674
  - ydhY (b1674), putative 4Fe-4S ferredoxin-like protein YdhY: site TTGATCGTTATCAA, experimental (RegulonDB)
  - ydhW (b1672), uncharacterized protein YdhW: experimental (RegulonDB)
  - ydhX (b1671), putative 4Fe-4S ferredoxin-like protein YdhX: experimental (RegulonDB)
  - ydhU (b1670), putative cytochrome YdhU: experimental (RegulonDB)
  - ydhT (b1669), uncharacterized protein YdhT: experimental (RegulonDB)
  - ydhV (b1673), putative oxidoreductase YdhV: experimental (RegulonDB)
Operon starting at b2208
  - napF (b2208), ferredoxin-type protein: site TGTAGCAGGATCAA, experimental (RegulonDB)
  - napD (b2207), NapA signal peptide-binding chaperone NapD: experimental (RegulonDB)
  - napG (b2205), ferredoxin-type protein NapG: experimental (RegulonDB)
  - napH (b2204), ferredoxin-type protein NapH: experimental (RegulonDB)
  - napB (b2203), periplasmic nitrate reductase cytochrome c550 protein: experimental (RegulonDB)
  - ccmA (b2201), cytochrome c maturation protein A: experimental (RegulonDB)
  - ccmB (b2200), cytochrome c maturation protein B: experimental (RegulonDB)
  - ccmC (b2199), cytochrome c maturation protein C: experimental (RegulonDB)
  - ccmE (b2197), periplasmic heme chaperone: experimental (RegulonDB)
  - ccmG (b2195), thiol:disulfide oxidoreductase CcmG: experimental (RegulonDB)
  - napA (b2206), periplasmic nitrate reductase subunit NapA: experimental (RegulonDB)
  - ccmF (b2196), holocytochrome c synthase CcmF component: experimental (RegulonDB)
  - ccmH (b2194), holocytochrome c synthase CcmH component: experimental (RegulonDB)
  - ccmD (b2198), cytochrome c maturation protein D: experimental (RegulonDB)
  - napC (b2202), periplasmic nitrate reductase cytochrome c protein: experimental (RegulonDB)
Operon starting at b2241
  - glpA (b2241), anaerobic glycerol-3-phosphate dehydrogenase subunit A: site GTGATTTCATGCGT and TTGATTTCGCGCAT, experimental (RegulonDB)
  - glpB (b2242), anaerobic glycerol-3-phosphate dehydrogenase subunit B: experimental (RegulonDB)
  - glpC (b2243), anaerobic glycerol-3-phosphate dehydrogenase subunit C: experimental (RegulonDB)
Operon starting at b2240
  - glpQ (b2239), glycerophosphoryl diester phosphodiesterase GlpQ: experimental (RegulonDB)
  - glpT (b2240), sn-glycerol 3-phosphate:phosphate antiporter: site ACGCATGAAATCAC and ATGCGCGAAATCAA, experimental (RegulonDB)
Operon starting at b2498
  - upp (b2498), uracil phosphoribosyltransferase: site TCAAAATGATAACG, experimental (RegulonDB)
  - uraA (b2497), uracil:H(+) symporter UraA: experimental (RegulonDB)
Operon starting at b4070
  - nrfA (b4070), cytochrome c552 nitrite reductase: site TTGATTAAAGACAA, experimental (RegulonDB)
  - nrfB (b4071), periplasmic nitrite reductase penta-heme c-type cytochrome: experimental (RegulonDB)
  - nrfC (b4072), putative menaquinol-cytochrome c reductase 4Fe-4S subunit: experimental (RegulonDB)
  - nrfE (b4074), putative cytochrome c-type biogenesis protein NrfE: experimental (RegulonDB)
  - nrfG (b4076), putative formate-dependent nitrite reductase complex subunit NrfG: experimental (RegulonDB)
  - nrfF (b4075), putative formate-dependent nitrite reductase complex subunit NrfF: experimental (RegulonDB)
  - nrfD (b4073), putative menaquinol-cytochrome c reductase subunit NrfD: experimental (RegulonDB)
Operon starting at b4123
  - dcuB (b4123), anaerobic C4-dicarboxylate transporter DcuB: site CTGTTTTGTATGAA, experimental (RegulonDB)
  - fumB (b4122), fumarase B: site TGCATTTATAAGAA and TTTATAAGAACCCG and CTCACACCAATCAA, experimental (RegulonDB)
- cadC (b4133), DNA-binding transcriptional activator CadC: site TTCCTTACCATCAA, experimental (RegulonDB)
Operon starting at b4139
  - aspA (b4139), aspartate ammonia-lyase: site GTAATCTGGATCAC, experimental (RegulonDB)
  - dcuA (b4138), C4-dicarboxylate transporter DcuA: experimental (RegulonDB)
Operon starting at b4154
  - frdA (b4154), fumarate reductase flavoprotein subunit: site TTTGACGAGATCGA, experimental (RegulonDB)
  - frdB (b4153), fumarate reductase: experimental (RegulonDB)
  - frdC (b4152), fumarate reductase membrane protein FrdC: experimental (RegulonDB)
  - frdD (b4151), fumarate reductase membrane protein FrdD: experimental (RegulonDB)
Operon starting at b4238
  - nrdG (b4237), anaerobic ribonucleoside-triphosphate reductase activating protein: experimental (RegulonDB)
  - nrdD (b4238), anaerobic ribonucleoside-triphosphate reductase: site GTGCTTTGCATCAA and TTGATGTAGCTCAA, experimental (RegulonDB)
Operon starting at b3746
  - ravA (b3746), regulatory ATPase RavA: site TTGAGCCAGGTTAA and CTGATAATAAGCAA, experimental (RegulonDB)
  - viaA (b3745), protein ViaA: experimental (RegulonDB)
- katG (b3942), catalase/hydroperoxidase HPI: site CTTAATTAAGATCA and TTGATCTACATCTC, experimental (RegulonDB)
Operon starting at b2368
  - emrY (b2367), tripartite efflux pump membrane subunit EmrY: experimental (RegulonDB)
  - emrK (b2368), tripartite efflux pump membrane fusion protein EmrK: experimental (RegulonDB)
- yecR (b1904), lipoprotein YecR: experimental (RegulonDB)
- pepT (b1127), peptidase T: experimental (RegulonDB)
- gdhA (b1761), glutamate dehydrogenase: experimental (RegulonDB)
Operon starting at b3092
  - uxaA (b3091), D-altronate dehydratase: experimental (RegulonDB)
  - uxaC (b3092), D-glucoronate/D-galacturonate isomerase: experimental (RegulonDB)
- ansB (b2957), L-asparaginase 2: site TTGACGTTAAACAA, experimental (RegulonDB)
- caiF (b0034), DNA-binding transcriptional activator CaiF: site TTGATGACATAAGC, experimental (RegulonDB)
- pdeF (b2503), cyclic di-GMP phosphodiesterase PdeF: site TTGATATATATCAA, experimental (RegulonDB)
Operon starting at b2296
  - ackA (b2296), acetate kinase: experimental (RegulonDB)

Repressed targets (101):
- ygbA (b2732), protein YgbA: experimental (RegulonDB)
- soxR (b4063), DNA-binding transcriptional dual regulator SoxR: experimental (RegulonDB)
- soxS (b4062), DNA-binding transcriptional dual regulator SoxS: experimental (RegulonDB)
Operon starting at b0432
  - cyoC (b0430), cytochrome bo3 subunit 3: experimental (RegulonDB)
  - cyoA (b0432), cytochrome bo3 subunit 2: site TGAAATAAAACAAT, experimental (RegulonDB)
  - cyoD (b0429), cytochrome bo3 subunit 4: experimental (RegulonDB)
  - cyoE (b0428), heme O synthase: experimental (RegulonDB)
  - cyoB (b0431), cytochrome bo3 subunit 1: experimental (RegulonDB)
- grcA (b2579), stress-induced alternate pyruvate formate-lyase subunit: site TTGTTTTACATCAA, experimental (RegulonDB); site TTGATTTAAATCAA, experimental (RegulonDB)
Operon starting at b2710
  - norW (b2711), NADH:flavorubredoxin reductase: experimental (RegulonDB)
  - norV (b2710), anaerobic nitric oxide reductase flavorubredoxin: site TTGCCTCACTGTCA, experimental (RegulonDB)
Operon starting at b3212
  - gltF (b3214), periplasmic protein GltF: experimental (RegulonDB)
  - gltD (b3213), glutamate synthase subunit GltD: experimental (RegulonDB)
  - gltB (b3212), glutamate synthase subunit GltB: site TTGACCTGTATCAG, experimental (RegulonDB)
Operon starting at b3517
  - gadX (b3516), DNA-binding transcriptional dual regulator GadX: site TTAATAGTAAGCAA, experimental (RegulonDB)
  - gadA (b3517), glutamate decarboxylase A: site CTTAAATTTATTTG, experimental (RegulonDB)
Operon starting at b1719
  - rplT (b1716), 50S ribosomal subunit protein L20: experimental (RegulonDB)
Operon starting at b0721
  - sdhD (b0722), succinate:quinone oxidoreductase, membrane protein SdhD: experimental (RegulonDB)
  - sdhB (b0724), succinate:quinone oxidoreductase,: experimental (RegulonDB)
  - sucA (b0726), subunit of E1(0) component of 2-oxoglutarate dehydrogenase: experimental (RegulonDB)
  - sucB (b0727), 2-oxoglutarate dehydrogenase E2 subunit: experimental (RegulonDB)
  - sucD (b0729), succinyl-CoA synthetase subunit alpha: experimental (RegulonDB)
  - sdhA (b0723), succinate:quinone oxidoreductase, FAD binding protein: experimental (RegulonDB)
  - sucC (b0728), succinyl-CoA synthetase subunit beta: experimental (RegulonDB)
  - sdhC (b0721), succinate:quinone oxidoreductase, membrane protein SdhC: experimental (RegulonDB)
Operon starting at b0113
  - aceE (b0114), pyruvate dehydrogenase E1 component: experimental (RegulonDB)
  - aceF (b0115), pyruvate dehydrogenase E2 subunit: experimental (RegulonDB)
- ychO (b1220), putative invasin YchO: experimental (RegulonDB)
Operon starting at b3231
  - rplM (b3231), 50S ribosomal subunit protein L13: experimental (RegulonDB)
  - rpsI (b3230), 30S ribosomal subunit protein S9: experimental (RegulonDB)
Operon starting at b2609
  - rpsP (b2609), 30S ribosomal subunit protein S16: experimental (RegulonDB)
  - rimM (b2608), ribosome maturation factor RimM: experimental (RegulonDB)
  - rplS (b2606), 50S ribosomal subunit protein L19: experimental (RegulonDB)
  - trmD (b2607), tRNA m(1)G37 methyltransferase: experimental (RegulonDB)
Operon starting at b1612
  - fumA (b1612), fumarase A: experimental (RegulonDB)
  - fumC (b1611), fumarase C: experimental (RegulonDB)
- ompX (b0814), outer membrane protein X: experimental (RegulonDB)
Operon starting at b0619
  - dpiB (b0619), sensor histidine kinase DpiB: site GTGAAATAAATCAA, experimental (RegulonDB)
  - dpiA (b0620), DNA-binding transcriptional dual regulator DpiA: experimental (RegulonDB)
Operon starting at b0618
  - citD (b0617), citrate lyase acyl carrier protein: experimental (RegulonDB)
  - citE (b0616), citrate lyase beta subunit: experimental (RegulonDB)
  - citF (b0615), citrate lyase alpha subunit: experimental (RegulonDB)
  - citG (b0613), triphosphoribosyl-dephospho-CoA synthase: experimental (RegulonDB)
  - citX (b0614), apo-citrate lyase phosphoribosyl-dephospho-CoA transferase: experimental (RegulonDB)
  - citC (b0618), citrate lyase synthetase: site TTGATTTATTTCAC, experimental (RegulonDB)
Operon starting at b0827
  - moeB (b0826), molybdopterin-synthase adenylyltransferase: experimental (RegulonDB)
  - moeA (b0827), molybdopterin molybdotransferase: site GTAAATTCCATGAA, experimental (RegulonDB)
- ndh (b1109), NADH:quinone oxidoreductase II: site TTGATCTCACCCGG and TTGATTAACATCAA, experimental (RegulonDB)
Operon starting at b1210
  - prfA (b1211), peptide chain release factor RF1: experimental (RegulonDB)
  - prmC (b1212), protein-(glutamine-N(5)) methyltransferase: experimental (RegulonDB)
  - hemA (b1210), glutamyl-tRNA reductase: site TTGATCTTACGCAT, experimental (RegulonDB)
Operon starting at b1222
  - narX (b1222), sensor histidine kinase NarX: site ATGTGACGATACAT and AATGATAAATATCA and TTATCGTTTGATTT, experimental (RegulonDB)
  - narL (b1221), DNA-binding transcriptional dual regulator NarL: experimental (RegulonDB)
- acnA (b1276), aconitate hydratase 1: site TGGGTTGTTATCAA, experimental (RegulonDB)
Operon starting at b1297
  - puuA (b1297), glutamate-putrescine ligase: site CCGCTCGTTATCAA, experimental (RegulonDB)
  - puuP (b1296), putrescine:H(+) symporter PuuP: experimental (RegulonDB)
- fnr (b1334), DNA-binding transcriptional dual regulator FNR: site TTGATATTTGTCAA, experimental (RegulonDB)
- aldA (b1415), aldehyde dehydrogenase A: site TTGATGTTAATTAA, experimental (RegulonDB)
- yeiL (b2163), DNA-binding transcriptional activator YeiL: site TTGAATCTTAACAA, experimental (RegulonDB)
Operon starting at b2288
  - nuoA (b2288), NADH:quinone oxidoreductase subunit A: site TTGATGTGGTTTTT, experimental (RegulonDB)
  - nuoB (b2287), NADH:quinone oxidoreductase subunit B: experimental (RegulonDB)
  - nuoE (b2285), NADH:quinone oxidoreductase subunit E: experimental (RegulonDB)
  - nuoF (b2284), NADH:quinone oxidoreductase subunit F: experimental (RegulonDB)
  - nuoG (b2283), NADH:quinone oxidoreductase subunit G: experimental (RegulonDB)
  - nuoI (b2281), NADH:quinone oxidoreductase subunit I: experimental (RegulonDB)
  - nuoJ (b2280), NADH:quinone oxidoreductase subunit J: experimental (RegulonDB)
  - nuoK (b2279), NADH:quinone oxidoreductase subunit K: experimental (RegulonDB)
  - nuoM (b2277), NADH:quinone oxidoreductase subunit M: experimental (RegulonDB)
  - nuoN (b2276), NADH:quinone oxidoreductase subunit N: experimental (RegulonDB)
  - nuoH (b2282), NADH:quinone oxidoreductase subunit H: experimental (RegulonDB)
  - nuoC (b2286), NADH:quinone oxidoreductase subunit CD: experimental (RegulonDB)
  - nuoL (b2278), NADH:quinone oxidoreductase subunit L: experimental (RegulonDB)
Operon starting at b2481
  - hyfA (b2481), hydrogenase 4 component A: site TTGCTGAACGTTAA, experimental (RegulonDB)
  - hyfC (b2483), hydrogenase 4 component C: experimental (RegulonDB)
  - hyfG (b2487), hydrogenase 4 catalytic subunit HyfG: experimental (RegulonDB)
  - hyfH (b2488), hydrogenase 4 component H: experimental (RegulonDB)
  - hyfI (b2489), hydrogenase 4 catalytic subunit HyfI: experimental (RegulonDB)
  - hyfR (b2491), DNA-binding transcriptional activator HyfR: experimental (RegulonDB)
  - focB (b2492), formate channel FocB: experimental (RegulonDB)
  - hyfF (b2486), hydrogenase 4 component F: experimental (RegulonDB)
  - hyfJ (b2490), putative hydrogenase 4 assembly protein: experimental (RegulonDB)
  - hyfE (b2485), hydrogenase 4 component E: experimental (RegulonDB)
  - hyfD (b2484), hydrogenase 4 component D: experimental (RegulonDB)
  - hyfB (b2482), hydrogenase 4 component B: experimental (RegulonDB)
Operon starting at b2499
  - purM (b2499), phosphoribosylformylglycinamide cyclo-ligase: site TTGACTTTAGTCAA, experimental (RegulonDB)
  - purN (b2500), phosphoribosylglycinamide formyltransferase 1: experimental (RegulonDB)
Operon starting at b4039
  - ubiC (b4039), chorismate lyase: site TTGCTTTACATCTC, experimental (RegulonDB)
  - ubiA (b4040), 4-hydroxybenzoate octaprenyltransferase: experimental (RegulonDB)
Operon starting at b3544
  - dppA (b3544), dipeptide ABC transporter periplasmic binding protein: site TTAATATTTAGCAA, experimental (RegulonDB)
  - dppB (b3543), dipeptide ABC transporter membrane subunit DppB: experimental (RegulonDB)
  - dppC (b3542), dipeptide ABC transporter membrane subunit DppC: experimental (RegulonDB)
  - dppF (b3540), dipeptide ABC transporter ATP binding subunit DppF: experimental (RegulonDB)
  - dppD (b3541), dipeptide ABC transporter ATP binding subunit DppD: experimental (RegulonDB)
- sodA (b3908), superoxide dismutase (Mn): site TTGATAATCATTTT, experimental (RegulonDB)
- tpx (b1324), lipid hydroperoxide peroxidase: site ATGCTAACTGTCAA, experimental (RegulonDB)
- ytfE (b4209): experimental (RegulonDB)
- ysgA (b3830), putative dienelactone hydrolase: experimental (RegulonDB)
- hmp (b2552), nitric oxide dioxygenase: site TTGAGATACATCAA, experimental (RegulonDB)
- nac (b1988), DNA-binding transcriptional dual regulator Nac: experimental (RegulonDB)
- zwf (b1852), NADP(+)-dependent glucose-6-phosphate dehydrogenase: experimental (RegulonDB)
- gnd (b2029), 6-phosphogluconate dehydrogenase, decarboxylating: experimental (RegulonDB)

Targets with both effects (4):
Operon starting at b0733
  - cydA (b0733), cytochrome bd-I subunit 1: site TTGATATTTATCAA, experimental (RegulonDB); site TTGATATTTATCAA and TTGTTCTCGATCAA, experimental (RegulonDB)
  - cydB (b0734), cytochrome bd-I subunit 2: experimental (RegulonDB)
- ompW (b1256), outer membrane protein W: site TTGATTTAAATCAC, experimental (RegulonDB); site TTAATCCAGATCAA, experimental (RegulonDB)
- arcA (b4401), DNA-binding transcriptional dual regulator ArcA: site TTGACATATATCAA, experimental (RegulonDB)

Targets with no stated sign (6):
Operon starting at b0113
  - lpd (b0116), lipoamide dehydrogenase: experimental (RegulonDB)
  - pdhR (b0113), DNA-binding transcriptional dual regulator PdhR: site ATGATTTCAATCAA, experimental (RegulonDB)
- aspC (b0928), aspartate aminotransferase: experimental (RegulonDB)
Operon starting at b0168
  - glnD (b0167), protein-PII uridylyltransferase/uridylyl-removing enzyme: experimental (RegulonDB)
Operon starting at b0450
  - amtB (b0451), ammonium transporter: experimental (RegulonDB)
  - glnK (b0450), nitrogen regulatory protein PII-2: experimental (RegulonDB)
